A compound

Properties:
  Formula: C18H29NO2
  Exact mass: 291.2198
  Mol weight: 291.43

This compound is Penbutolol.
KEGG compound C07416

Comment:
  Same as: D08074

Cross-references:
  CAS: 38363-40-5
  PubChem: 9620
  NIKKAJI: J22.286K
